7-cyano-7-deazaguanine biosynthesis in Microcystis aeruginosa (strain NIES-843 / IAM M-2473)

Class: Purine metabolism

Member: 7-cyano-7-deazaguanine synthase, gene queC (MAE_25820), UniProt B0JIA6, EC 6.3.4.20
  7-carboxy-7-carbaguanine + NH4(+) + 2 ATP => 7-cyano-7-carbaguanine + 2 AMP + 2 diphosphate + 2 H(+) [RHEA:27982]
  7-carboxy-7-carbaguanine + ATP + H(+) => 7-carboxyadenylyl-7-carbaguanine + diphosphate [RHEA:85175]
  7-carboxyadenylyl-7-carbaguanine + NH4(+) => 7-amido-7-carbaguanine + AMP + 2 H(+) [RHEA:85179]
  7-amido-7-carbaguanine + ATP => 7-iminomethyladenylyl-7-carbaguanine + diphosphate [RHEA:85183]
  7-iminomethyladenylyl-7-carbaguanine => 7-cyano-7-carbaguanine + AMP + H(+) [RHEA:85187]
  Cofactors: Zn(2+)
  Evidence for the pathway: by sequence model
